SynGO synapse annotation of Cyfip2
Organism: Mus musculus
Type: Gene Ontology causal activity model
Rationale: Figure 1: Cyfip2 was detected in proximity labeling of synapsin using BioID. Figure 2: Cultured hippocampal neurons were infected on DIV0 with AAVs containing the candidate sgRNA and a 2x-HA-V5-Myc HiUGE donor in the corresponding open reading frame. Confocal imaging showed Cyfip2 co-localized with synapsin 1, but the resolution is too low to discern localization to the pre/post-synapse.. Experimental description: M&M: "Twenty-three candidate genes were selected from the Synapsin iBioID proteome that had not previously been shown to localize to presynaptic terminals. These encoded for mostly actin regulators and two proteins of unknown function (see Figure 2-source data 1). Known protein isoforms, domains, binding regions, and localization signals were carefully assessed to minimize disruptions to protein function or localization by the insertion of a tag, and genes were generally tagged as close to the stop codon as reasonable. Mouse exon sequences were retrieved from the Ensembl genome browser (http://useast.ensembl.org) (Zerbino et al., 2018), and PAM sites (NGG) in these regions were identified using the CRISPOR guide RNA selection tool (http://crispor.tefor.net) (Haeussler et al., 2016). Target sequences were chosen for each gene based on specificity, predicted efficiency, and proximity to the stop codon."

Annotated activities:
1. activity of Cyfip2 [cell fractionation, cell-based assay, confocal microscopy, knockout, mass spectrometry: PMID 34269176]
   occurs in: synapse (part of hippocampal formation) [PMID 34269176]

Gene products: Cyfip2